homocysteine synthase HSU1 Scer
GO-CAM causal activity model. Organism: Saccharomyces cerevisiae S288C.
Gene products: HSU1

Activities:
1. O-acetylhomoserine sulfhydrylase activity, enabled by HSU1 [PMID 36379252]
   occurs in: cellular_component [GO_REF:0000015]
   part of: sulfur compound metabolic process [PMID 36379252]